EC 5.1.1.17: isopenicillin-N epimerase

Reaction catalysed:
- isopenicillin N = penicillin N
Comments:
- Epimerization at C-5 of the 5-amino-5-carboxypentanoyl group to form penicillin N is required to make a substrate for EC 1.14.20.1, to produce cephalosporins.
- Forms part of the penicillin biosynthesis pathway.
Class: Isomerases (EC 5.-.-.-) > Racemases and epimerases (EC 5.1.-.-) > Acting on amino acids and derivatives (EC 5.1.1.-)
Rhea reactions: isopenicillin N = penicillin N (RHEA:20033)
Cofactors recorded on its proteins: pyridoxal 5'-phosphate (2)
Pathways recorded on its proteins:
- Antibiotic biosynthesis; cephalosporin C biosynthesis (4)

Swiss-Prot proteins (4 in 3 organisms):
- Amycolatopsis lactamdurans (Nocardia lactamdurans): cefD (Q03046)
- Hapsidospora chrysogena (Acremonium chrysogenum): cefD1 (Q8J0E9), cefD2 (Q8J0F0)
- Streptomyces clavuligerus: cefD (P18549)
